Pathway figure: Noncoding RNAs in rheumatoid arthritis: modulators of the NFKB signaling pathway and therapeutic implications
Paper: Noncoding RNAs in rheumatoid arthritis: modulators of the NF-κB signaling pathway and therapeutic implications. Dina Seyedi, et al. Front Immunol. 2024;15(NA). PMC11550995, F5
Possible Homo sapiens genes, matched automatically to the figure's text: CD40, LTBR, MYD88, EGFR, TRAF2, STAT3, BCL10, MALT1, AKT1, RELB

Caption: RA-associated circRNAs influence the NF-κB signaling pathway
